Curated chemical-gene interactions, Comparative Toxicogenomics Database
Organism: Mus musculus

The compound results in decreased activity of protein:
- Ache (PMID 16946593)

The compound results in increased secretion of protein:
- Ins1 (PMID 17431824)

Compound: Desmodium gangeticum extract (MeSH C521776)
